Curated chemical-gene interactions, Comparative Toxicogenomics Database
Organism: Canis lupus familiaris

The compound results in decreased activity of protein:
- REN (PMID 2866274)

Compound: Rilmenidine (MeSH D000077769)
